trichodesmine
Homo sapiens, Comparative Toxicogenomics Database, MeSH C004250

Trichodesmine results in increased expression of protein:
- H2AX (PMID 31154085)

Effects on cell and tissue processes:
- trichodesmine results in decreased cellular metabolic process, in Liver, Cell Line (PMID 31154085)
